L-threonine biosynthesis in Bacillus cereus (strain Q1)

Class: Amino-acid biosynthesis

Sub-pathway: L-threonine from L-aspartate
Step 4 of 5: Homoserine kinase, gene thrB (BCQ_1959), UniProt B9IXW1, EC 2.7.1.39
  L-homoserine + ATP = O-phospho-L-homoserine + ADP + H(+) [RHEA:13985]
  Location: Cytoplasm
  Function: Catalyzes the ATP-dependent phosphorylation of L-homoserine to L-homoserine phosphate.
  Evidence for the pathway: by sequence model
